Caption: Activation and biosynthesis of NDM. (A) Proposed mechanism of DNA alkylation. (B) Previously suggested biosynthetic pathway of NDM. (C) The revised pathway including extracellular activation and overoxidative inactivation catalyzed by NapU in NDM biosynthesis.
Paper: Extracellularly oxidative activation and inactivation of matured prodrug for cryptic self-resistance in naphthyridinomycin biosynthesis. Yue Zhang, et al. Proc Natl Acad Sci U S A. 2018 Oct 30;115(44):11232-11237. PMC6217432, F1
Pathway figure: Activation and biosynthesis of NDM
